Paox (MGI:MGI:1916983)
Organism: Mus musculus
Type: Gene Ontology causal activity model

Annotated activities:
- Paox acts causally upstream of or within polyamine catabolic process [PMID 12477380]
- Paox has polyamine oxidase activity [PMID 12477380]